Text mining of the figure suggests these Homo sapiens genes: PIK3CA, PIK3CB, PIK3CD, PIK3CG, PIK3R3, PIK3R4, PIK3R5, PIK3R6, PIK3R1, PIK3R2, PROM1, MDM2, TP53, TP63, TP73, AKT1, AKT2, AKT3, DUSP1, MAPK1, MAPK3, MAPK11, MAPK12, MAPK13, MAPK14, MAPK8, MAPK9, MAPK10, BCL2, MCL1

Caption: Involvement of CD133 in the PI3K/Akt signaling pathway in cancer cells. PI3K—phosphoinositide 3-kinase; Akt—RAC-alpha serine/threonine-protein kinase (a.k.a. protein kinase B alpha); MDM2—E3 ubiquitin-protein ligase Mdm2; p53—transformation-related protein 53; MKP-1—protein kinase phosphatase-1; MAPKs—mitogen-activated protein kinases; JNK—c-Jun-NH(2)-terminal kinase; BCL-2—B-cell lymphoma 2 protein, apoptosis regulator; BCL-XL—anti-apoptotic protein, BCL2 family member; MCL-1—apoptosis regulator, BCL2 family member. The C-terminal cytoplasmic domain of CD133 is able to physically bind to PI3K. Created with BioRender.com
Paper: Can CD133 Be Regarded as a Prognostic Biomarker in Oncology: Pros and Cons. Alisa Gisina, et al. Int J Mol Sci. 2023 Dec;24(24). PMC10744290, F3
Pathway figure: Involvement of CD133 in the PI3K/Akt signaling pathway in cancer cells
